HTR1B: pathway-derived functional interactions
Reactome functional interaction network. Organism: Homo sapiens.

HTR1B is acted on by [catalysis] GRK1, GRK2, GRK3, GRK4, GRK5, GRK6, GRK7.
HTR1B is functionally linked, without direction, to [same complex, shared input] ARRB1, ARRB2, GNAI1, GNAI2, GNAI3, GNAT3, GNB1, GNG10, GNG12, GNG2, GNG3, GNG4, GNG5, GNG7, GNG8, GNGT1, GNGT2.
HTR1B is inhibited by (-) [inhibition] GPSM1, GPSM3.